AUH, AU RNA binding protein/enoyl-CoA hydratase (Homo sapiens)
============================================================

Lipid-related gene in the LIPID MAPS Proteome Database (LMP001474). Gene ID 549. UniProt Q13825.

Synonyms: -
Map Location: 9q22.31
EC Number: 4.2.1.18
Summary: The methylglutaconyl-CoA hydratase, mitochondrial protein binds to the AU-rich element (ARE), a common element found in the 3' UTR of rapidly decaying mRNA such as c-fos, c-myc and granulocyte/ macrophage colony stimulating factor. ARE elements are involved in directing RNA to rapid degradation and deadenylation. AUH is also homologous to enol-CoA hydratase, an enzyme involved in fatty acid degradation, and has been shown to have intrinsic hydratase enzymatic activity. AUH is thus a bifunctional chimera between RNA binding and metabolic enzyme activity. A possible subcellular localization in the mitochondria has been demonstrated for the mouse homolog of this protein which shares 92% identity with the human protein. It has been suggested that AUH may have a novel role as a mitochondrial located AU-binding protein. Human AUH is expressed as a single mRNA species of 1.8 kb, and translated as a 40-kDa precursor protein which is subsequently processed to a 32-kDa mature form. [provided by RefSeq, May 2010]
Catalytic Activity: (S)-3-hydroxy-3-methylglutaryl-CoA = trans-3- methylglutaconyl-CoA + H(2)O.
Disease: 3-methylglutaconic aciduria 1 (MGA1) [MIM
Function: Catalyzes the conversion of 3-methylglutaconyl-CoA to 3- hydroxy-3-methylglutaryl-CoA. Has very low enoyl-CoA hydratase activity. Was originally identified as RNA-binding protein that binds in vitro to clustered 5'-AUUUA-3' motifs. {ECO
Pathway: Amino-acid degradation; L-leucine degradation; (S)-3- hydroxy-3-methylglutaryl-CoA from 3-isovaleryl-CoA
Similarity: Belongs to the enoyl-CoA hydratase/isomerase family.
Subcellular Location: Mitochondrion .
Subunit: Homohexamer.
KEGG pathways: Metabolic pathways
BioCyc pathways: leucine degradation I
Reactome pathways: Branched-chain amino acid catabolism
GO function: enoyl-CoA hydratase activity (IDA); mRNA 3'-UTR binding (IDA); methylglutaconyl-CoA hydratase activity (EXP)
GO process: branched-chain amino acid catabolic process (TAS); cellular nitrogen compound metabolic process (TAS); leucine catabolic process (IEA); small molecule metabolic process (TAS)
GO component: mitochondrial matrix (TAS); mitochondrion (ISS)
Domains: ClpP/crotonase-like domain; Crontonase, C-terminal; Crotonase_core_superfam; Enoyl-CoA hydratase/isomerase, conserved site